Type: protein
Organism: Homo sapiens

Curated causal relations that act on it:
- AP1 (complex: FOS, JUN) up-regulates the activity of [this protein] by binding.
  Evidence (PMID 12393465; Homo sapiens, Kasumi-1 cell): These results indicate that AML1-ETO competes c-Jun away from binding to the β3β4 domain of PU.1. Thus, the c-Jun coactivation function of PU.1 is down-regulated and this in turn down-regulates transcriptional activity of PU.1.
- JUN (Transcription factor Jun) up-regulates the activity of [this protein] by binding.
  Evidence (PMID 12393465; Homo sapiens, Kasumi-1 cell): These results indicate that AML1-ETO competes c-Jun away from binding to the β3β4 domain of PU.1. Thus, the c-Jun coactivation function of PU.1 is down-regulated and this in turn down-regulates transcriptional activity of PU.1.
- Core Binding Factor complex (complex: RUNX1, CBFB) increases the expression of [this protein] by methylation.
  Evidence (PMID 22012064; Mus musculus, 416B cell): Furthermore, we show that both MLL and AML1/CBFβ are required for maintaining the H3K4-me3 mark at the PU.1 upstream regulatory element (URE) and promoter region, and for full PU.1 gene expression.
- KMT2A (Histone-lysine N-methyltransferase 2A) increases the expression of [this protein] by methylation.
  Evidence (PMID 22012064; Mus musculus, 416B cell): Furthermore, we show that both MLL and AML1/CBFβ are required for maintaining the H3K4-me3 mark at the PU.1 upstream regulatory element (URE) and promoter region, and for full PU.1 gene expression.
- CEBPA (CCAAT/enhancer-binding protein alpha) increases the expression of [this protein] by transcriptional regulation.
  Evidence (PMID 14592841; Mus musculus): Activation of C/EBPα induces PU.1 expression, cell cycle arrest, and differentiation in 32D cells expressing FLT3/ITD
  Evidence (PMID 17671233; Mus musculus): C/EBPα binds and activates the PU.1 distal enhancer to induce monocyte lineage commitment.Transcriptional induction of PU.1 by C/EBPα may play a role in myeloid lineage specification.
- ETV2 (ETS translocation variant 2) increases the expression of [this protein] by transcriptional regulation (indirect).
  Evidence (PMID 24583263; Mus musculus): We also identify [this protein] as a common downstream target gene of Etv2 and Gata2. We provide evidence that Etv2 and Gata2 bind to the [this protein] promoter in vitro and in vivo. Etv2 and Gata2 synergistically transactivate [this protein] gene expression.
- GATA2 (Endothelial transcription factor GATA-2) increases the expression of [this protein] by transcriptional regulation (indirect).
  Evidence (PMID 24583263; Mus musculus): We also identify [this protein] as a common downstream target gene of Etv2 and Gata2. We provide evidence that Etv2 and Gata2 bind to the [this protein] promoter in vitro and in vivo. Etv2 and Gata2 synergistically transactivate [this protein] gene expression.
- RUNX1 (Runt-related transcription factor 1) increases the expression of [this protein] by transcriptional regulation (indirect).
  Evidence (PMID 23817177; Mus musculus): RUNX1 wild-type protein first binds to the PU.1 URE region and recruits the MLL complex to open up part of the compact chromatin structure. The partially relaxed chromatin allows the binding of another RUNX1 at the PU.1 promoter region to further distort compact DNA structure. The relaxed form of chromatin facilitates the accumulation of transcription factors and cofactors to initiate transcriptional activity.
- [this protein] ([this protein]) increases the expression of [this protein] by transcriptional regulation (indirect).
  Evidence (PMID 15767686; Homo sapiens): These data suggest that a potential positive autoregulatory loop mediated through an upstream regulatory element is essential for proper PU.1 gene expression.These data demonstrate that PU.1 protein is in a complex binding to a site within the kb −14 URE, suggesting that autoregulation through this region might be important for expression of PU.1.
- AML1-ETO (fusion protein) down-regulates the activity of [this protein] by binding.
  Evidence (PMID 18519037; Homo sapiens, CV-1 cell): We found that AML1-ETO is able to inhibit Sp1 transactivity. We also found that this inhibition of Sp1 transactivity by AML1-ETO is achieved by interaction between Sp1 and RUNT domain of AML1
- GATA1 (Erythroid transcription factor) down-regulates the activity of [this protein] by binding.
  Evidence (PMID 10753833; Homo sapiens, HFF2/T cell): GATA-1 represses PU.1 activity.We have in this report found that the GATA-1 transcription factor is capable of functionally interfering with the PU.1 protein and have provided evidence that this interference is mediated through interaction between the PU.1 ETS domain and the GATA-1 C-finger region.
- GATA2 (Endothelial transcription factor GATA-2) down-regulates the activity of [this protein] by binding.
  Evidence (PMID 10411939; Homo sapiens, K-562 cell): Here we demonstrate that a region of the PU.1 Ets domain (the winged helix–turn–helix wing) interacts with the conserved carboxyl-terminal zinc finger of GATA-1 and GATA-2 and that GATA proteins inhibit PU.1 transactivation of critical myeloid target genes.
- GFI1 (Zinc finger protein Gfi-1) down-regulates the activity of [this protein] by binding.
  Evidence (PMID 17197705; Mus musculus, hematopoietic stem cell): Our data demonstrate that GFI-1 physically interacts with PU.1, repressing PU.1-dependent transcription. This repression is functionally significant, as GFI-1 blocked PU.1-induced macrophage differentiation of a multipotential hematopoietic progenitor cell line.
- GSK3B (Glycogen synthase kinase-3 beta) destabilizes [this protein] by phosphorylation at Ser41 (EYYPYLSsDGESHSD), Ser140 (EEEGERQsPPLEVSD).
  Evidence (PMID 33188146; Homo sapiens, HEK-293T cell): We demonstrate that GSK3β phosphorylates PU.1 at Ser41 and Ser140 leading to its recognition and subsequent ubiquitin-mediated degradation by E3 ubiquitin ligase FBW7.
- miR-155 (microRNA) represses the expression of [this protein] by post transcriptional regulation.
  Evidence (PMID 22195016; Mus musculus): Our results elucidate a negative feedback circuit in which IGF-1-stimulated miR-133 in turn represses IGF-1R expression to modulate the IGF-1R signaling pathway during skeletal myogenesis.
- FLT3 (Receptor-type tyrosine-protein kinase FLT3) represses the expression of [this protein] by transcriptional regulation (indirect).
  Evidence (PMID 14592841; Mus musculus): This data confirms that PU.1 is a downstream target of activated C/EBPα and is suppressed in FLT3/ITD-expressing cells as a result of C/EBPα suppression.
  Evidence (PMID 16146838): Oncogenic mutations of Flt3 also result in the activation of aberrant signaling pathways, including strong activation of STAT5, induction of STAT target genes, and repression of myeloid transcription factors c/EBP-3 and Pu.1.
- KDM6A (Lysine-specific demethylase 6A) represses the expression of [this protein] by transcriptional regulation.
  Evidence (PMID 29736013; Homo sapiens): Our findings reveal a dual role for UTX in suppressing acute myeloid leukaemia via repression of oncogenic ETS and upregulation of tumor suppressive GATA programs. several ETS transcription factors, including Elf4, Etv6, Erg, Fli1, Ets2, [this protein] and Elk3 were upregulated immediately after Utx loss in the preleukaemic phase

Regulated entity: SPI1
Identifier: P17947
Protein name: Transcription factor PU.1